Reaction: 3-Methyl-cis,cis-hexadienedioate <-> Methylmuconolactone (SABIO-RK)

Acinetobacter calcoaceticus: muconate cycloisomerase (EC 5.5.1.1).
  - 3-Methyl-cis,cis-hexadienedioate => Methylmuconolactone; pH 7.5, 25 °C; kcat/Km(3-Methyl-cis,cis-hexadienedioate) 3e+05 M^-1 s^-1, kcat 30 ± 1.667 s^-1, Km(3-Methyl-cis,cis-hexadienedioate) 9.9e-05 ± 7e-06 M
Pseudomonas putida: muconate cycloisomerase (EC 5.5.1.1).
  - 3-Methyl-cis,cis-hexadienedioate => Methylmuconolactone; recombinant; pH 7.5, 25 °C; kcat/Km(3-Methyl-cis,cis-hexadienedioate) 1.65e+06 M^-1 s^-1, Km(3-Methyl-cis,cis-hexadienedioate) 6e-06 ± 5e-07 M, kcat 9.833 ± 0.1667 s^-1